Eucalyptus Oil
Homo sapiens, Comparative Toxicogenomics Database, MeSH D000078122

Effects on cell and tissue processes:
- Eucalyptus Oil results in decreased cellular metabolic process, in HeLa Cells (PMID 33159585)
- Eucalyptus Oil results in decreased cellular metabolic process, in Caco-2 Cells (PMID 33159585)
- Eucalyptus Oil results in decreased cellular metabolic process, in Cell Line, Transformed (PMID 33159585)
